Bex4 (MGI:MGI:3606746)
Organism: Mus musculus
Type: Gene Ontology causal activity model

Other statements:
- Bex4 (located in cytoplasm) [sequence orthology: PMID 15958283]
- Bex4 (located in nucleus) [sequence orthology: PMID 15958283]